Acad10, acyl-Coenzyme A dehydrogenase family, member 10 (Mus musculus)

Lipid-related gene in the LIPID MAPS Proteome Database (LMP001465). Gene ID 71985. UniProt Q8K370.

Synonyms: 2410021P16Rik
Alternate names: acyl-CoA dehydrogenase family member 10; ACAD-10
Map Location: 5 F 5
EC Number: 1.3.99.-
Catalytic Activity: Acyl-CoA + acceptor = 2,3-dehydroacyl-CoA + reduced acceptor.
Cofactor: Name=FAD; Xref=ChEBI:CHEBI:57692; Evidence={ECO:0000250};
Function: Acyl-CoA dehydrogenase only active with R- and S-2- methyl-C15-CoA. {ECO:0000250}.
Similarity: Belongs to the acyl-CoA dehydrogenase family. {ECO:0000305}.
GO function: acyl-CoA dehydrogenase activity (IEA); flavin adenine dinucleotide binding (IEA); hydrolase activity (IEA); transferase activity, transferring phosphorus-containing groups (IEA)
GO component: mitochondrion (IDA)
Domains: Acyl-CoA dehydrogenase/oxidase C-terminal; Acyl-CoA dehydrogenase/oxidase, N-terminal; Acyl-CoA dehydrogenase/oxidase, N-terminal and middle domain; Acyl-CoA oxidase/dehydrogenase, central domain; Aminoglycoside phosphotransferase; HAD hydrolase, subfamily IA; HAD-like domain; Phosphoglycolate phosphatase, domain 2; Predicted HAD-superfamily phosphatase, subfamily IA/Epoxide hydrolase, N-terminal; Protein kinase-like domain